Pathway: L-fucose degradation
Organism: Salmonella typhimurium (strain LT2 / SGSC1412 / ATCC 700720)

Class: Carbohydrate degradation

Sub-pathway: L-lactaldehyde and glycerone phosphate from L-fucose
Step 1 of 3: L-fucose isomerase, gene fucI (STM2976), UniProt Q8ZMC6, EC 5.3.1.25
  L-fucose = L-fuculose [RHEA:17233]
  Cofactors: Mn(2+)
  Location: Cytoplasm
  Function: Converts the aldose L-fucose into the corresponding ketose L-fuculose.
  Evidence for the pathway: by sequence model
Step 2 of 3: L-fuculokinase, gene fucK (STM2977), UniProt Q8ZMC5, EC 2.7.1.51
  L-fuculose + ATP = L-fuculose 1-phosphate + ADP + H(+) [RHEA:12376]
  Cofactors: Mg(2+)
  Function: Catalyzes the phosphorylation of L-fuculose into L-fuculose 1-phosphate, a step in the L-fucose degradation pathway.
  Evidence for the pathway: by sequence model
